Organism: Alteromonadales
Source: RegPrecise 3
Regulator type: Transcription factor
Regulation mode: repressor
Genomes: Pseudoalteromonas tunicata D2 (7 genes); Alteromonadales bacterium TW-7 (10 genes); Colwellia psychrerythraea 34H (2 genes); Idiomarina loihiensis L2TR (4 genes); Idiomarina baltica OS145 (3 genes); Pseudoalteromonas haloplanktis TAC125 (9 genes); Glaciecola sp. HTCC2999 (5 genes); Alteromonas macleodii 'Deep ecotype' (6 genes); Pseudoalteromonas atlantica T6c (4 genes)
Most common sites: AGCGTACACTTGTGCGCT, AGCGTACAACTGTACGCT, AGCTAACACTTGTACGCT, AGCTTACAGTTGTACGCT, AGCGTACAACTGTAAGCT, AGCGTACAAGTGTACGCT

Regulated gene orthologs, most conserved first:
- OLE1 (Fatty acid desaturase (EC 1.14.19.1)): 8 of 9 genomes (PTD2_09622, ATW7_16877, IL0278, OS145_02090, PSHAa2897, GHTCC_010100010798, MADE_03581, Patl_4032)
- fabR (Unsaturated fatty acid biosythesis repressor FabR, TetR family): 7 of 9 genomes (PTD2_09617, ATW7_16882, IL0277, OS145_02095, PSHAa2896, GHTCC_010100010803, Patl_4031)
- fabA (3-hydroxydecanoyl-[acyl-carrier-protein] dehydratase (EC 4.2.1.60)): 7 of 9 genomes (PTD2_19707, ATW7_12758, CPS_3274, IL1287, PSHAa1491, GHTCC_010100006274, Patl_2009)
- plsC (1-acyl-sn-glycerol-3-phosphate acyltransferase (EC 2.3.1.51)): 5 of 9 genomes (PTD2_08769, ATW7_11946, PSHAa2584, GHTCC_010100001125, MADE_01586)
- rraB (Ribonuclease E inhibitor RraB): 5 of 9 genomes (PTD2_08774, ATW7_11941, PSHAa2583, GHTCC_010100001130, MADE_01585)
- desC (Flavodoxin reductases (ferredoxin-NADPH reductases) family 1): 4 of 9 genomes (PTD2_10629, ATW7_07904, PSHAa1268, MADE_02772)
- desB (Acyl-CoA delta-9-desaturase, DesB): 4 of 9 genomes (PTD2_10634, ATW7_07899, PSHAa1269, MADE_02773)
- hyIII (COG1272: Predicted membrane protein hemolysin III homolog): 4 of 9 genomes (ATW7_00075, PSHAb0446, MADE_03143, Patl_3595)
- fabB (3-oxoacyl-[acyl-carrier-protein] synthase, KASI (EC 2.3.1.41)): 3 of 9 genomes (ATW7_05551, CPS_3807, PSHAa2080)
- psrA (Predicted transcriptional regulator for fatty acid degradation PsrA, TetR family): 2 of 9 genomes (IL0918, OS145_12684)
- fadE (Acyl-CoA dehydrogenase, short-chain specific (EC 1.3.99.2)): 1 of 9 genomes (ATW7_02937)

Regulog: FabR - Alteromonadales
Biological process: Fatty acid biosynthesis
Effector: Unsaturated acyl-ACP; Unsaturated acyl-CoA
Regulator family: TetR
